Arsenates
organism not stated, Comparative Toxicogenomics Database, MeSH D001149

Interactions in context:
- [GAPDH protein co-treated with Glutathione] results in increased reduction of Arsenates (PMID 16322075)
- [[GAPDH protein co-treated with Glutathione] results in increased reduction of Arsenates] which results in increased chemical synthesis of Arsenites (PMID 16322075)
- 9-deaza-9-(3-thienylmethyl)guanine inhibits the reaction [[PNP protein co-treated with Dithiothreitol co-treated with Inosine] results in increased reduction of Arsenates] (PMID 12730608)
- forodesine inhibits the reaction [[PNP protein co-treated with Dithiothreitol co-treated with Inosine] results in increased reduction of Arsenates] (PMID 12730608)
- [PNP protein co-treated with dihydrolipoic acid co-treated with Inosine] results in increased reduction of Arsenates (PMID 12730608)
- [PNP protein co-treated with Dithiothreitol co-treated with Inosine] results in increased reduction of Arsenates (PMID 12730608)

Effects on cell and tissue processes:
- Arsenates results in increased positive regulation of oxidative phosphorylation uncoupler activity (PMID 21719071)
